MNXR175360: protein methylase II

Reaction: S-adenosyl-L-homocysteine (MNXM1102167) + H(+) (MNXM1) + L-glutamate O(5)-methyl ester residue (MNXM727787) = S-adenosyl-L-methionine (MNXM1363767) + glutamic acid residue (MNXM156391)
Mass and charge balanced.
Compounds:
- S-adenosyl-L-homocysteine (MNXM1102167; chebi:57856), C14H20N6O5S, charge 0, SMILES NC1=NC=NC2=C1N=CN2[C@@H]1O[C@H](CSCC[C@H]([NH3+])C(=O)[O-])[C@@H](O)[C@H]1O
- H(+) (MNXM1; mnx:PROTON), H, charge 1, SMILES [H+]
- L-glutamate O(5)-methyl ester residue (MNXM727787; chebi:82795), C6H9NO3*2, charge 0, SMILES [*]N[C@@H](CCC(=O)OC)C([*])=O
- S-adenosyl-L-methionine (MNXM1363767; chebi:59789), C15H23N6O5S, charge 1, SMILES C[S+](CC[C@H]([NH3+])C(=O)[O-])C[C@H]1O[C@@H](N2C=NC3=C2N=CN=C3N)[C@H](O)[C@@H]1O
- glutamic acid residue (MNXM156391; chebi:32483), C5H7NO3*2, charge 0, SMILES [*]NC(CCC(=O)O)C([*])=O
EC numbers: 2.1.1.80 (protein-glutamate O-methyltransferase)

The same reaction in each source database:
- ModelSEED rxn19292 (protein methylase II; CHER-RXN.c; MCP methyltransferase I; MCP methyltransferase II; S-adenosyl-L-methionine:protein-L-glutamate O-methyltransferase; S-adenosylmethionine-glutamyl methyltransferase; S-adenosylmethionine:protein-carboxyl O-methyltransferase; methyl-accepting chemotaxis protein O-methyltransferase; methyl-accepting chemotaxis protein methyltransferase II; protein O-methyltransferase; protein carboxyl-O-methyltransferase; protein carboxyl-methylase; protein carboxylmethyltransferase II; protein carboxymethylase; protein carboxymethyltransferase; protein methyltransferase II; protein(aspartate)methyltransferase; protein(carboxyl)methyltransferase; protein-glutamate O-methyltransferase): S-Adenosyl-L-methionine + Protein-Glutamates = S-Adenosyl-homocysteine + protein-L-glutamate-O4-methyl-ester
- ModelSEED rxn38063 (CHER-RXN.d; MCP methyltransferase I; MCP methyltransferase II; S-adenosyl-L-methionine:protein-L-glutamate O-methyltransferase; S-adenosylmethionine-glutamyl methyltransferase; S-adenosylmethionine:protein-carboxyl O-methyltransferase; methyl-accepting chemotaxis protein O-methyltransferase; methyl-accepting chemotaxis protein methyltransferase II; protein O-methyltransferase; protein carboxyl-O-methyltransferase; protein carboxyl-methylase; protein carboxylmethyltransferase II; protein carboxymethylase; protein carboxymethyltransferase; protein methylase II; protein methyltransferase II; protein(aspartate)methyltransferase; protein(carboxyl)methyltransferase; protein-glutamate O-methyltransferase): S-Adenosyl-L-methionine + Protein-Glutamates = S-Adenosyl-homocysteine + protein-L-glutamate-O4-methyl-ester
